# GNG10
Organism: Homo sapiens
Identifier: P50151
Protein name: Guanine nucleotide-binding protein G(I)/G(S)/G(O) subunit gamma-10

Regulation collected from pathway and interaction resources:
1. MYC (Myc proto-oncogene protein) activates GNG10 [SPIKE; PMID 17093053]
2. Signalling regulators without a cited paper, each acts on GNG10: KSR1 [PhosphoPoint]
3. Binding partners, no direction known: GNB1 [HINT, HPRD, SPIKE; PMID 12782285, 16301321, 33961781, 35271311, 7665596, 16189514]; GNB2 [HINT, HPRD; PMID 33961781, 7665596]; GNB3 [HINT, Lit-BM-17; PMID 22940628, 33961781, 19168127]

Intercellular roles and location: intracellular, plasma membrane